CCDC115: innate immunity interactions
Curated in InnateDB. Organism: Homo sapiens.

APP physically associates with CCDC115 (physical association). protein array, PMID 21832049